Pathway figure: OVs exploit cancer immune evasion and maintain antiviral-antitumor balance
Paper: Oncolytic virus and immunogenic cell death in cancer therapy. GuoXiu Cao, et al. Tumour Virus Res. 2025 Dec;20(NA). PMC12718214, F2
Automatic matches of the figure's words to Homo sapiens gene names (unchecked): EGFR, MYD88, TRAF6, IRF3, EIF2A, IRF7, IRF9

Caption: OVs exploit cancer immune evasion and maintain antiviral-antitumor balance.After entering the human body, OVs face distinct responses in healthy cells (left) vs. tumor cells (right): healthy cells use intact intracellular antiviral mechanisms to clear viruses and inhibit replication, while tumor cells cannot, enabling viral lysis and antitumor immunity. a | In healthy cells, viral detection activates the TLR pathway: MYD88 triggers NF-κB to induce pro-inflammatory cytokines [15]; RIG-1 and TRIF regulate IRF to drive programmed transcription, limiting viral spread [88,277,278]. In tumor cells, oncogene activity/tumor suppressor loss disrupts TLR-mediated pro-inflammatory cytokine release and TRIF-dependent type I IFN production, failing to restrict viruses [96,102]. b | The epidermal growth factor pathway promotes viral replication via RAS-mediated ERK activation [106,108]; PKR induces translation arrest via eIF2A to initiate antiviral responses [107]. In tumor cells, inhibited E2F (downstream of epidermal growth factor pathway) and p53 disrupt cell cycle regulation. c | Innate immunity-induced local IFN clears viruses via IFNR [91]: STAT and IRF9 drive type I IFN production [279]; JAK mediates STING-dependent IFN-I release and regulates PKR to trigger translation arrest/antiviral responses [115,118]. Tumor cells downregulate IRF3/IRF9 (IFN-I pathway), impairing antiviral function and virus clearance [116]. Thus, tumor cells are more susceptible to OVs-mediated lysis. Replicated viruses infect adjacent tumors and release viral PAMPs, cellular DAMPs, and pro-inflammatory cytokines, recruiting immune cells to enhance tumor killing [59,87]. Figure created with Bio GDP
